Organism: Brassica oleracea var. capitata (Cabbage)

Sub-pathway: L-histidine from 5-phospho-alpha-D-ribose 1-diphosphate
Step 9 of 9: Histidinol dehydrogenase, chloroplastic, gene HDH, UniProt P24226, EC 1.1.1.23
  L-histidinol + 2 NAD(+) + H2O = L-histidine + 2 NADH + 3 H(+) [RHEA:20641]
  Cofactors: Zn(2+)
  Location: Plastid, chloroplast
  Function: Catalyzes the sequential NAD-dependent oxidations of L-histidinol to L-histidinaldehyde and then to L-histidine.

Pathway: L-histidine biosynthesis (amino-acid biosynthesis) in Brassica oleracea var. capitata (Cabbage).
